Relations of Homo sapiens CKB in HumanCyc, through Pathway Commons
The pairs below are inferred automatically from reactions and complexes. Any citations are for those, not for the pair itself.

CKB catalyses a step that follows the step catalysed by GAMT [PMID 2001229, 2324105, 2883200, 2914937, 3034271, 4524644 and 7 more]; SLC6A8 [PMID 2324105, 2883200, 2914937, 3034271, 4524644, 7410371 and 9 more].